REEP5 (receptor accessory protein 5)
Signalling relations curated in SPIKE. Organism: Homo sapiens.

Interacts with: E2F6 [PMID 12004135]